Reaction: Methylnaltrexone <-> Methylnaltrexone (SABIO-RK)

Homo sapiens: enzyme, SLC22A1 (O15245). Source: Amino acids in transmembrane helix 1 confer major functional differences between human and mouse orthologs of the polyspecific membrane transporter OCT1 (PMID 35469921).
  - Methylnaltrexone => Methylnaltrexone
Mus musculus: enzyme, Slc22a1 (O08966). Source: Amino acids in transmembrane helix 1 confer major functional differences between human and mouse orthologs of the polyspecific membrane transporter OCT1 (PMID 35469921).
  - Methylnaltrexone => Methylnaltrexone